Organism: Erwinia amylovora ATCC 49946
Source: RegPrecise 3
Regulator type: RNA regulatory element
Size: 1 genes in 1 operons
Method: comparative genomics reconstruction; positions are relative to the first gene's start codon

Regulated operons:
- lysC. Element: GCTTGCCAGAAGAGG... at -285 (score 59.7). Genes: lysC (EAM_0253): Aspartokinase (EC 2.7.2.4).

Regulon: Lysine regulon
Biological process: Lysine biosynthesis
Effector: Lysine
Regulator family: RF00168
Regulog: Lysine - Enterobacteriales
